Ethanolamines
Homo sapiens, Comparative Toxicogenomics Database, MeSH D004983

Effects on cell and tissue processes:
- [epigallocatechin gallate affects regulation of cellular metabolic process] which results in decreased abundance of Ethanolamines, in HT29 Cells (PMID 32512070)
